Pathway figure: Signaling pathway regulating EMT in epithelial cells
Paper: Epithelial-mesenchymal transition in asthma: its role and underlying regulatory mechanisms. Bingxi Zhang, et al. Front Immunol. 2025;16(NA). PMC11794105, F1
Automatic matches of the figure's words to Homo sapiens gene names (unchecked): SMAD2, APC, CTNNB1, JUN

Caption: Signaling pathway regulating EMT in epithelial cells. Epithelial cells activate specific signaling pathways upon binding with their corresponding ligands. In response to these stimuli, epithelial cells undergo a series of cytoplasmic reactions that lead to the formation of activation complexes, these complexes then translocate to the nucleus, where they regulate target genes expression by repressing epithelial-specific genes and upregulating stromal-specific genes, thereby facilitating EMT
